MNXR144073: RXN-8268.c

Reaction: UDP (MNXM1102128) + quercetin 3-O-rhamnoside-7-O-glucoside (MNXM727836) = UDP-alpha-D-glucose (MNXM1364019) + quercetin 3-O-rhamnoside (MNXM163891)
Mass and charge balanced.
EC numbers: 2.4.1; 2.4.1.-

The same reaction in each source database:
- MetaCyc RXN-8268: UDP-alpha-D-glucose + quercetin 3-O-rhamnoside => quercetin 3-O-rhamnoside-7-O-glucoside + UDP
- ModelSEED rxn24734 (RXN-8268.c): H+ + quercetin 3-O-rhamnoside + UDP-GLUCOSE = UDP + Quercetin 3-O-rhamnoside 7-O-glucoside
- ModelSEED rxn24735 (RXN-8268.c.metaexp.CPD-12575): UDP-glucose + H+ + quercetin 3-O-rhamnoside = UDP + Quercetin 3-O-rhamnoside 7-O-glucoside
